APOC1, apolipoprotein C-I (Homo sapiens)
========================================

Lipid-related gene in the LIPID MAPS Proteome Database (LMP000402). Gene ID 341. UniProt P02654.

Synonyms: Apo-CI; ApoC-I
Alternate names: apolipoprotein C-I; apo-CIB; apoC-IB; apolipoprotein C1; apolipoprotein C-I variant I
Map Location: 19q13.2
Summary: The protein encoded by this gene is a member of the apolipoprotein C1 family. This gene is expressed primarily in the liver, and it is activated when monocytes differentiate into macrophages. A pseudogene of this gene is located 4 kb downstream in the same orientation, on the same chromosome. This gene is mapped to chromosome 19, where it resides within a apolipoprotein gene cluster. Alternatively spliced transcript variants have been found for this gene, but the biological validity of some variants has not been determined. [provided by RefSeq, Jul 2008]
Function: Inhibitor of lipoprotein binding to the low density lipoprotein (LDL) receptor, LDL receptor-related protein, and very low density lipoprotein (VLDL) receptor. Associates with high density lipoproteins (HDL) and the triacylglycerol-rich lipoproteins in the plasma and makes up about 10% of the protein of the VLDL and 2% of that of HDL. Appears to interfere directly with fatty acid uptake and is also the major plasma inhibitor of cholesteryl ester transfer protein (CETP). Binds free fatty acids and reduces their intracellular esterification. Modulates the interaction of APOE with beta-migrating VLDL and inhibits binding of beta-VLDL to the LDL receptor-related protein.
Similarity: Belongs to the apolipoprotein C1 family.
Subcellular Location: Secreted .
Tissue Specificity: Synthesized mainly in liver and to a minor degree in intestine. Also found in the lung and spleen.
GO function: fatty acid binding (IDA); lipase inhibitor activity (IDA); phosphatidylcholine binding (TAS); phosphatidylcholine-sterol O-acyltransferase activator activity (TAS); phospholipase inhibitor activity (IDA)
GO process: cholesterol efflux (IDA); cholesterol metabolic process (IEA); chylomicron remnant clearance (IDA); high-density lipoprotein particle remodeling (TAS); lipid metabolic process (TAS); lipoprotein metabolic process (IEA); negative regulation of cholesterol transport (IDA); negative regulation of fatty acid biosynthetic process (IDA); negative regulation of lipid catabolic process (IDA); negative regulation of lipid metabolic process (IDA); negative regulation of lipoprotein lipase activity (IDA); negative regulation of phosphatidylcholine catabolic process (IDA); negative regulation of receptor-mediated endocytosis (IDA); negative regulation of very-low-density lipoprotein particle clearance (IDA); phospholipid efflux (IDA); plasma lipoprotein particle remodeling (IDA); positive regulation of catalytic activity (TAS); positive regulation of cholesterol esterification (TAS); regulation of cholesterol transport (IC); triglyceride metabolic process (IEA); very-low-density lipoprotein particle assembly (TAS); very-low-density lipoprotein particle clearance (IGI)
GO component: chylomicron (TAS); endoplasmic reticulum (IDA); extracellular vesicular exosome (IDA); high-density lipoprotein particle (IDA); very-low-density lipoprotein particle (IDA)
Domains: Apolipoprotein C-I